RAB3GAP1 (Homo sapiens): relations recorded in Comparative Toxicogenomics Database
This database curates links between chemicals and genes. Its gene-to-gene pairs are inferred by rule, often only because both genes are linked to the same chemical, so the cited papers may not show a direct effect.

RAB3GAP1 has its state changed by ABCB1 [PMID 25728017, 28903495]; ALAD [PMID 16341691, 19515364, 20510440, 28903495, 30025905, 30081045]; ALDH2 [PMID 28212632, 28903495]; AQP7 [PMID 11972053, 32406909]; AQP9 [PMID 11972053, 19341753, 32406909]; AS3MT [PMID 28537708, 32406909]; BACH1 [PMID 28903495, 36096218]; CTSL [PMID 23968587, 32406909]; GCLM [PMID 25728017, 28903495]; GSTO1 [PMID 16930657, 32406909]; GSTT1 [PMID 25728017, 28903495]; HECTD4 [PMID 28212632, 28903495]; MT2A [PMID 22005883, 28903495]; MYL2 [PMID 28212632, 28903495]; PNP [PMID 12928150, 19248796, 32406909]; SLC11A2 [PMID 25483413, 28903495]; SLC4A7 [PMID 17687451, 28903495]; SLCO1B1 [PMID 16479312, 32406909]; STIM1 [PMID 24953315, 28903495]; TRPC1 [PMID 24953315, 28903495]; VDR [PMID 19515364, 20692022, 23433214, 28903495].
RAB3GAP1 is affected by 2,2',4,4'-Tetrabromodiphenyl ether [PMID 31675489]; 2,4-dibromophenyl 2,4,6-tribromophenyl ether [PMID 31675489]; Bisphenol B [PMID 34186270]; Resveratrol [PMID 23557933]; all-trans-retinoic acid [PMID 15498508]; aristolochic acid A [PMID 33212167]; arsenite(3-) [PMID 32406909]; benzo[a]pyrene diol epoxide I [PMID 26238291]; bisphenol A [PMID 25047013, 30248606, 34947998, 36232920]; bisphenol F [PMID 34186270]; caffeine [PMID 35688186]; cobalt dichloride [PMID 19376846]; copper(II) sulfate [PMID 19549813]; cylindrospermopsin [PMID 24921660]; dicrotophos [PMID 28302478]; doxorubicin [PMID 29803840]; hydroquinone O-beta-D-glucopyranoside [PMID 17103032]; ivermectin [PMID 32959892]; kojic acid [PMID 16595896]; lead(0) [PMID 28903495]; menadione [PMID 20044591]; methyl methanesulfonate [PMID 23649840]; sodium arsenite [PMID 28595984, 30528433, 34032870]; tamibarotene [PMID 15498508]; tetrahydropalmatine [PMID 20109541].
RAB3GAP1 is in a complex with G3BP1.